Pathway figure: Biology of Castrate Resistant Prostate Cancer
Paper: The Biology of Castrate Resistant Prostate Cancer. Fei Lian, et al. Curr Probl Cancer. ;39(1):17-28. PMC4314372, F1
Candidate Homo sapiens genes, from OCR of the figure and alias matching: CYP17A1, PTEN, AR, SMAD2, SMAD3, SRC, SMAD4, MTOR, MYC, CTNNB1, SOX9, MIR34A, EZH2, ERG, SOX4
Candidate Mus musculus genes, from OCR of the figure and alias matching: pk, ras, Cyp17a1, Pten, Ar, Smad2, Smad3, Src, Smad4, Mtor, Myc, Ctnnb1, Sox9, 106821731, Mir34a, Ezh2, Erg, Sox4

Caption: (A) TGF-β pathway is stimulated via TGF-β induced receptor complex activation, leading to phosphorylation of SMAD2/3 and subsequently form a trimer with SMAD4 and translocate to the nucleus and associate with other transcription factors to transcribe SOX4 which activates EZH2 expression leading to EMT. (B) Prostate cancer cells depend on the androgen receptor (AR) pathway and steroid hormones for continued oncogenic growth. This can occur by way of AR over expression or by AR gene amplification. Mutations in AR allow binding and activation of AR by other steroidal hormones. Wnt pathway genes are frequently mutated in CRPC and are transcriptional targets of AR. (C) Activation of the PI3K-AKT-mTOR pathway is extremely common in CRPC. Activated growth factor receptor tyrosine kinases (e.g. EGFR and IGF-1R) leads to activated PDK1, which in turn activates AKT. AKT separately phosphorylates and activates mTOR which promotes cell cycle progression, protein synthesis and decreased apoptosis. AKT can interact with AR in an androgen independent manner. (D) Activation of Receptor Tyrosine Kinase (RTK) pathway (PDGFR, HGFR/c-MET, etc) leads to proliferation through RAS-MAPK. Combined with loss of PTEN, overactive RAS-MAPK can induce EMT. (E) Intratumoral synthesis of steroidal hormones from cholesterol via upregulation of the cytochrome P450 gene CYP17A1. (F) Loss of the PTEN Tumor Suppressor promotes aberrant PI3K-AKT-mTOR signaling. (G) Aberrant Y534 phosphorylation by Src increases AR sensitivity to androgens. (H) Epigenetic Pathways: Hypermethylation of CpG islands in gene promoters inhibits expression of tumor suppressor genes or miRNAs targeting AR.
